Caption: Schematic illustration of the effects of a cafeteria diet–induced obesity model on the gut–heart axis and the protective role of semaglutide (SMG). A cafeteria diet induced an obesity model that disrupted the gut–heart axis by causing an imbalance in the gut microbiota and damaging the epithelial barrier. This was accompanied by decreased expression of occludin, claudin and ZO-1, resulting in increased intestinal permeability. These alterations triggered systemic inflammation, insulin resistance, cardiac injury, and fibrosis through elevated LPS translocation and TMAO levels. Semaglutide treatment strengthened the intestinal barrier by activating the GLP-1R-mediated HO-1 signalling pathway. It also reduced LPS, TMAO, IL-1β and TGF-β levels, suppressed inflammation and improved the MMP/TIMP balance. This attenuated oxidative stress and myocardial damage. Thus, semaglutide exerts a protective effect against metabolic, intestinal, and cardiac alterations induced by obesity. (Created with BioRender.com)
Paper: Semaglutide restores metabolic and structural homeostasis along the gut-heart-metabolic axis in a cafeteria diet-induced obesity model. Songul Doganay, et al. Sci Rep. 2026;16(NA). PMC13168637, F6
Pathway figure: The effects of a cafeteria diet–induced obesity model on the gut–heart axis and the protective role of semaglutide (SMG)
